RPL12B (SGD:S000002826)
Organism: Saccharomyces cerevisiae S288C
Type: Gene Ontology causal activity model

Annotated activities:
- RPL12B acts in ribosomal large subunit assembly [mutant phenotype: PMID 9822666]
- RPL12B acts in cytoplasmic translation [curator inference: PMID 11983894]
- RPL12B acts causally upstream of or within ribophagy [genetic interaction: PMID 39934334]
- RPL12B has structural constituent of ribosome [curator inference: PMID 11983894]
Other statements:
- RPL12B (part of cytosolic large ribosomal subunit) [direct assay: PMID 11983894]